Pathway: glycerol degradation via glycerol kinase pathway
Organism: Aliivibrio fischeri (strain MJ11) (Vibrio fischeri)

Class: Polyol metabolism

Sub-pathway: sn-glycerol 3-phosphate from glycerol
Step 1 of 1: Glycerol kinase, gene glpK (VFMJ11_A0271), UniProt B5ET10, EC 2.7.1.30
  glycerol + ATP = sn-glycerol 3-phosphate + ADP + H(+) [RHEA:21644]
  Regulation: Inhibited by fructose 1,6-bisphosphate (FBP).
  Function: Key enzyme in the regulation of glycerol uptake and metabolism. Catalyzes the phosphorylation of glycerol to yield sn-glycerol 3-phosphate.
  Evidence for the pathway: by sequence model

Sub-pathway: glycerone phosphate from sn-glycerol 3-phosphate (anaerobic route)
Step 1 of 1: Anaerobic glycerol-3-phosphate dehydrogenase subunit B, gene glpB (VFMJ11_A0283), UniProt B5ET22, EC 1.1.5.3
  a quinone + sn-glycerol 3-phosphate = dihydroxyacetone phosphate + a quinol [RHEA:18977]
  Cofactors: FMN
  Function: Conversion of glycerol 3-phosphate to dihydroxyacetone. Uses fumarate or nitrate as electron acceptor.
  Evidence for the pathway: by sequence model
